D-allose ABC transporter

Organism: Escherichia coli K-12

Subunits
D-allose import ATP-binding protein AlsA (alsA, UniProt P32721), 2 copies, EC 3.6.3.17. Involved in nucleotide binding. Part of the ABC transporter complex AlsBAC involved in D-allose import. Probably responsible for energy coupling to the transport system.
D-allose transport system permease protein AlsC (alsC, UniProt P32720), 2 copies. Involved in transporter activity. Part of the binding-protein-dependent transport system AlsBAC for D-allose; probably responsible for the translocation of the substrate across the membrane.
D-allose-binding periplasmic protein (alsB, UniProt P39265). Carbohydrate transport and metabolism. Part of the binding-protein-dependent transport system AlsBAC for D-allose.

Transport
D-allopyranose [Periplasmic Space] + Adenosine triphosphate [Cytosol] + Water [Cytosol] => D-allopyranose [Cytosol] + Adenosine diphosphate [Cytosol] + Hydrogen Ion [Cytosol] + Phosphate [Cytosol]; enzyme in Inner Membrane